Partial fads2 Gene Knockout Diverts LC-PUFA Biosynthesis via an Alternative Δ8 Pathway with an Impact on the Reproduction of Female Zebrafish (Danio rerio)
Partial fads2 Gene Knockout Diverts LC-PUFA Biosynthesis via an Alternative Δ8 Pathway with an Impact on the Reproduction of Female Zebrafish (Danio rerio). Zuzana Bláhová, et al. Genes (Basel). 2022 Apr;13(4):700. PMC9032720, F5

Scheme of the diversion of the LC-PUFA biosynthetic initial step of conversion of LA and ALA from the Δ6 pathway, rather than the Δ8 pathway in fads2 partial zebrafish mutants.
